MNXR163979: reaction in the MetaNetX namespace

Reaction: a holo-[(phenol)carboxyphthiodiolenone synthase] (MNXM162570) + 17-(4-hydroxyphenyl)heptadecanoyl-5'-AMP (MNXM162732) = O-(S-17-(4-hydroxyphenyl)-heptadecanoylpantetheine-4'-phosphoryl)serine residue (MNXM163527) + H(+) (MNXM1) + AMP (MNXM728294)
Mass and charge balanced.

The same reaction in each source database:
- MetaCyc RXN-18538: 17-(4-hydroxyphenyl)heptadecanoyl adenylate + a holo-[(phenol)carboxyphthiodiolenone synthase] => a 17-(4-hydroxyphenyl)heptadecanoyl-[(phenol)carboxyphthiodiolenone synthase] + AMP + H+
